2-keto-3-deoxygluconate permease (kdgT, ECDH10B_4099, UniProt B1XB76); also called KDG permease

Organism: Escherichia coli K-12 MG1655
Location: Cell inner membrane; Multi-pass membrane protein
General function: Involved in 2-keto-3-deoxygluconate:hydrogen symporter activity
Specific function: The 2-keto-3-deoxygluconate permease transports the degraded pectin products into the bacterial cell, where they serve as carbon and energy sources. This is a hydrogen coupled transport system

Metabolites
2-Keto-3-deoxy-D-gluconic acid

Gene Ontology
Component: cell part; integral to membrane; intrinsic to membrane; membrane part
Function: 2-keto-3-deoxygluconate:hydrogen symporter activity; cation transmembrane transporter activity; cation:sugar symporter activity; ion transmembrane transporter activity; solute:cation symporter activity; substrate-specific transmembrane transporter activity; transmembrane transporter activity; transporter activity
Process: carbohydrate transport; establishment of localization; transport

References
PMID 18245285